Pathway figure: Genetic Evidence that GTP Is Required for Transposition of IS903 and Tn552 in Escherichia coli
Paper: Genetic Evidence that GTP Is Required for Transposition of IS903 and Tn552 in Escherichia coli. Abbie M. Coros, et al. J Bacteriol. 2005 Jul;187(13):4598-4606. PMC1151752, F3

Caption: The purine biosynthetic pathway is shown in a simplified form (modified from reference ), highlighting the mutated genes that were tested in the papillation assay (PRPP, 5-phospho-α-d-ribosyl 1-pyrophosphate; PRA, 5-phospho-β-d-ribosylamine; FGAR, 5′-phosphoribosyl-N-formylglycinamide; AIR, 5′-phosphoribosyl-5-aminoimidazole; AICAR, 5′-phosphoribosyl-4-carboxamide-5-aminoimidazole; AdSucc., adenylosuccinate; ppGpp, guanosine-tetraphosphate). In ad-dition to synthesis of purines, cells can scavenge purines (A and G) from the medium (dashed arrows), which is the primary source until exogenous supplies are depleted. The transposition phenotype of pur mutants with either IS903 or Tn552 transposon derivatives is shown in Fig. .
